Targeting cancer with kinase inhibitors
Targeting cancer with kinase inhibitors. Stefan Gross, et al. J Clin Invest. 2015 May 1;125(5):1780-1789. PMC4463189, Figure 1

Survival: Kinase pathways regulate programmed cell death by either directly modulating apoptosis regulators or altering their expression. Necroptosis is controlled by signaling pathways that intersect apoptosis regulators, including RIPK3. Motility: Cytoskeletal dynamics are mediated by RTKs and integrin clustering to promote the activation of FAK and GTPases. Effector kinases include ROCK1, MLCK (encoded by MYLK3), PAK1, and LIMK1. Evading antitumor immunity: Numerous cell types, including CTLs, Tregs, DCs, MDSCs, and macrophages, are actively involved in modulating the tumor immune response. MAP4K1, PI3K∂, MST1R, MERTK, and PKCη, represent potential targets for reversing the myriad mechanisms involved in tumor-mediated immunosuppression of the tumor microenvironment. Proliferation: MAPK pathway components increase levels of CCND1. CCND1 regulates the activity of CDK4/6 and, in turn, induces cell cycle progression via RB1 and E2F transcriptional regulators. DNA damage checkpoints: Following induction of double-strand DNA breaks by ionizing radiation or chemotherapeutic agents, ATM and ATR phosphorylate CHK1. Activated CHK1 subsequently prevents cell cycle progression and induces DNA repair mechanisms. Angiogenesis: Tumor cells modulate the microenvironment by secreting angiogenic factors (ligands for VEGFR, FGFRs, and the angiopoietin receptor TIE2 [encoded by TEK]) to stimulate endothelial cells and enhance vascularization. Pericytes are in turn stimulated by PDGF and TGF growth factors to contribute to endothelial cell proliferation and migration. Metabolism: PI3K/AKT pathway activity is directly correlated with increased glucose metabolism in cancer cells. Signaling is mediated through hexokinases, MTOR, and HIF1α (encoded by HIF1A) to increase oxidative phosphorylation, tricarboxylic acid cycle, and mitochondrial respiration.

Candidate Homo sapiens genes, from OCR of the figure and alias matching: RIPK3, PAK1, ROCK1, CSF1R, MST1, KIT, MAP4K1, CSK, MTOR, CTLA4, MERTK, BRAF, CCND1, ATM, ATR
